LOB domain-containing protein 16
KEGG ortholog K13944
Symbol: LBD16

[Functional classification]
- KEGG Orthology (KO) > Brite Hierarchies > Protein families: genetic information processing > Transcription factors
- Transcription factors > Eukaryotic type > Other transcription factors > LOB

[Genes in model organisms]
- Arabidopsis thaliana (thale cress): LBD16
- Oryza sativa japonica (Japanese rice): 4331170, 4331627

[References]
- Lee HW et al. LBD18 acts as a transcriptional activator that directly binds to the EXPANSIN14 promoter in promoting lateral root emergence of Arabidopsis. Plant J 73:212-24 (2013) PMID:22974309
- Okushima Y et al. ARF7 and ARF19 regulate lateral root formation via direct activation of LBD/ASL genes in Arabidopsis. Plant Cell 19:118-30 (2007) PMID:17259263
